Protein: TFAP2A (transcription factor AP-2 alpha)
Species: Homo sapiens
Database: PhosphoSitePlus regulatory sites
Protein type: DNA-binding; Transcription factor
UniProt: P05549

Modified sites with a known effect (4):
- K10 sumoylation: WKLTDNIkYEDCEDR | function: activity, induced | process: transcription, induced | note: enhances transcription of HIF1A | PMID 30926672
- S219 phosphorylation: CSVPGRLsLLSSTSK | domain TF_AP-2 | function: activity, induced; molecular association, regulation | process: transcription, induced | other binding: DNA (induced) | note: IkB-alpha expression | PMID 22561688; 27391154
- S258 phosphorylation: GVLRRAKsKNGGRSL | domain TF_AP-2 | function: molecular association, regulation | process: transcription, altered | other binding: DNA (induced) | PMID 18845787
- S429 phosphorylation: TDNNAKSsDKEEKHR | function: protein stabilization | process: transcription, induced | note: induces AP-2 alpha transcription | PMID 21777522
